CDK2AP1 (Homo sapiens): relations recorded in PhosphoSitePlus

CDK2AP1 has its phosphorylation controlled by IKBKE [PMID 22427660].